Gad2 (MGI:MGI:95634)
Organism: Mus musculus
Type: Gene Ontology causal activity model

Other statements:
- Gad2 (located in axon) [direct assay: PMID 15479642]
- Gad2 (located in cytoplasm) [direct assay: PMID 23500099]
- Gad2 (located in inhibitory synapse) [sequence orthology: PMID 21119615]
- Gad2 (located in synapse) [direct assay: PMID 15479642]